Receptor: KIAA0319L
Organism: Homo sapiens
Protein name: Dyslexia-associated protein KIAA0319-like protein

Ligands in cell-cell communication lists:
1. SIGLEC8 (Sialic acid-binding Ig-like lectin 8): listed by Cellinker (via LIANA), NicheNet v2
2. MPZL3 (Myelin protein zero-like protein 3): listed by NicheNet v2